MNXR198675: reaction in the MetaNetX namespace

Reaction: 2-oxopent-4-enoate = 2-keto-4-pentenoate
Mass and charge balanced.
Compounds:
- 2-oxopent-4-enoate (MNXM1364411; chebi:11641), C5H5O3, charge -1, SMILES C=CCC(=O)C(=O)[O-]
- 2-keto-4-pentenoate (MNXM1364413; seedM:cpd27712), C5H5O3, charge -1, SMILES C=CCC(=O)C(=O)[O-]

The same reaction in each source database:
- ModelSEED rxn42984: 2-keto-4-pentenoate = (2Z)-2-hydroxypenta-2,4-dienoate
